Automatic matches of the figure's words to Homo sapiens gene names (unchecked): THRB, SNAP23, THRA, FKBP1A, KLF3, CXCL8, VEGFA, NUS1, FGF20, PIK3R1, IL6ST, PER3, PER2, HIF1A, GULP1, SLC52A2, IL10, SLC25A20, BCL6
Automatic matches of the figure's words to Mus musculus gene names (unchecked): Thrb, Snap23, Thra, Fkbp1a, Klf3, Vegfa, Nus1, Fgf20, Pik3r1, Il6st, Per3, Per2, Hif1a, Gulp1, Slc52a2, Il10, Slc25a20, Bcl6

Caption: Predicted pathway and network of all the 11 miRNAs. The potential targets of these 11 miRNAs, including genes, molecular and physiological functions, and ME/CFS related diseases or symptoms, are shown in one integrated network. The miRNAs are represented in blue; the genes that are predicted to interact are in green; the diseases that are associated with miRNAs or genes are in light pink; and the molecular and physiological functions are in yellow. The Ingenuity Pathway Analysis (IPA) software (QIAGEN Inc. software version 51,963,813) and manual curations were applied to construct the network.
Paper: Profile of circulating microRNAs in myalgic encephalomyelitis and their relation to symptom severity, and disease pathophysiology. Evguenia Nepotchatykh, et al. Sci Rep. 2020;10:19620. PMC7665057, F6
Pathway figure: Predicted pathway and network of all the 11 miRNAs
